Pathway figure: Photorespiration: The Futile Cycle?
Paper: Photorespiration: The Futile Cycle?. Xiaoxiao Shi, et al. Plants (Basel). 2021 May;10(5):908. PMC8147352, F2

Caption: The proposed photorespiratory pathway within the context of photosynthetic carbon and nitrogen metabolism. The solid red lines represent reactions of the photorespiratory pathway, the solid blue lines represent reactions of the proposed alternative photorespiratory pathway, the solid purple lines represent reactions of amino acid synthesis, and the dotted lines represent associated transport processes. Numbered reactions are catalyzed by the following enzymes: 1. Rubisco, 2. Malic enzyme, 3. Phosphoglycolate phosphatase, 4. Glycerate kinase, 5. Glycolate oxidase, 6. Glutamate:glyoxylate aminotransferase, 7. Glycine decarboxylase complex, 8. Serine hydroxymethyltransferase-1, 9. Serine:glyoxylate aminotransferase, 10. Hydroxypyruvate reductase-1, 11. Malate dehydrogenase, 12, Nitrate reductase, 13 Nitrite reductase, and 14. Glutamine synthetase. PETC designates photosynthetic electron transport chain and RETC, respiratory electron transport chain. Adapted from ref. []. Copyright 2018 Springer Nature Ltd.
